A KEGG BRITE hierarchy

## Aminoacyl-tRNA synthetase
Class I (A)
  K04566 lysK; lysyl-tRNA synthetase, class I [EC:6.1.1.6]
  K01885 EARS, gltX; glutamyl-tRNA synthetase [EC:6.1.1.17]
  K14163 EPRS; bifunctional glutamyl/prolyl-tRNA synthetase [EC:6.1.1.17 6.1.1.15]
  K01886 QARS, glnS; glutaminyl-tRNA synthetase [EC:6.1.1.18]
  K09698 gltX; nondiscriminating glutamyl-tRNA synthetase [EC:6.1.1.24]
  K01894 gluQ; glutamyl-Q tRNA(Asp) synthetase [EC:6.1.1.-]
  K01866 YARS, tyrS; tyrosyl-tRNA synthetase [EC:6.1.1.1]
Class I (G)
  K01867 WARS, trpS; tryptophanyl-tRNA synthetase [EC:6.1.1.2]
  K01883 CARS, cysS; cysteinyl-tRNA synthetase [EC:6.1.1.16]
  K01887 RARS, argS; arginyl-tRNA synthetase [EC:6.1.1.19]
Class I (U)
  K01874 MARS, metG; methionyl-tRNA synthetase [EC:6.1.1.10]
  K01870 IARS, ileS; isoleucyl-tRNA synthetase [EC:6.1.1.5]
  K01873 VARS, valS; valyl-tRNA synthetase [EC:6.1.1.9]
  K01869 LARS, leuS; leucyl-tRNA synthetase [EC:6.1.1.4]
Class II (A)
  K04567 KARS, lysS; lysyl-tRNA synthetase, class II [EC:6.1.1.6]
  K22503 DARS1; aspartyl-tRNA synthetase [EC:6.1.1.12]
  K01876 DARS2, aspS; aspartyl-tRNA synthetase [EC:6.1.1.12]
  K24278 ERDS; ergosteryl-3beta-O-L-aspartate synthase [EC:6.1.1.12 2.3.2.37]
  K01893 NARS, asnS; asparaginyl-tRNA synthetase [EC:6.1.1.22]
  K09759 aspC, aspS; nondiscriminating aspartyl-tRNA synthetase [EC:6.1.1.23]
  K01892 HARS, hisS; histidyl-tRNA synthetase [EC:6.1.1.21]
  K11627 pylS; pyrrolysyl-tRNA synthetase [EC:6.1.1.26]
Class II (C/G)
  K01880 GARS, glyS1; glycyl-tRNA synthetase [EC:6.1.1.14]
  K01878 glyQ; glycyl-tRNA synthetase alpha chain [EC:6.1.1.14]
  K01879 glyS; glycyl-tRNA synthetase beta chain [EC:6.1.1.14]
  K01875 SARS, serS; seryl-tRNA synthetase [EC:6.1.1.11]
  K01881 PARS, proS; prolyl-tRNA synthetase [EC:6.1.1.15]
  K01868 TARS, thrS; threonyl-tRNA synthetase [EC:6.1.1.3]
  K01872 AARS, alaS; alanyl-tRNA synthetase [EC:6.1.1.7]
  K07587 sepRS; O-phosphoseryl-tRNA synthetase [EC:6.1.1.27]
Class II (U)
  K01889 FARSA, pheS; phenylalanyl-tRNA synthetase alpha chain [EC:6.1.1.20]
  K01890 FARSB, pheT; phenylalanyl-tRNA synthetase beta chain [EC:6.1.1.20]
Other
  K01884 cysS1; cysteinyl-tRNA synthetase, unknown class [EC:6.1.1.16]

## Aminotransferase (transaminase)
Class I
  K14454 GOT1, AAT2; aspartate aminotransferase, cytoplasmic [EC:2.6.1.1]
  K14455 GOT2; aspartate aminotransferase, mitochondrial [EC:2.6.1.1]
  K00811 ASP5; aspartate aminotransferase, chloroplastic [EC:2.6.1.1]
  K00812 aspB; aspartate aminotransferase [EC:2.6.1.1]
  K00813 aspC; aspartate aminotransferase [EC:2.6.1.1]
  K11358 yhdR; aspartate aminotransferase [EC:2.6.1.1]
  K00814 GPT, ALT; alanine transaminase [EC:2.6.1.2]
  K00835 avtA; valine--pyruvate aminotransferase [EC:2.6.1.66]
  K14260 alaA; alanine-synthesizing transaminase [EC:2.6.1.66 2.6.1.2]
  K14261 alaC; alanine-synthesizing transaminase [EC:2.6.1.-]
  K14272 GGAT; glutamate--glyoxylate aminotransferase [EC:2.6.1.4 2.6.1.2 2.6.1.44]
  K00832 tyrB; aromatic-amino-acid transaminase [EC:2.6.1.57]
  K00815 TAT; tyrosine aminotransferase [EC:2.6.1.5]
  K00838 ARO8; aromatic amino acid aminotransferase I / 2-aminoadipate transaminase [EC:2.6.1.57 2.6.1.39 2.6.1.27 2.6.1.5]
  K05821 ARO9; aromatic amino acid aminotransferase II [EC:2.6.1.58 2.6.1.28]
  K00816 CCBL; kynurenine---oxoglutarate transaminase / cysteine-S-conjugate beta-lyase / glutamine---phenylpyruvate transaminase [EC:2.6.1.7 4.4.1.13 2.6.1.64]
  K00825 AADAT, KAT2; kynurenine/2-aminoadipate aminotransferase [EC:2.6.1.7 2.6.1.39]
  K14264 BNA3; kynurenine aminotransferase [EC:2.6.1.7]
  K14265 Tam1; tryptophan aminotransferase [EC:2.6.1.27]
  K14287 ybdL; methionine transaminase [EC:2.6.1.88]
  K08969 mtnE, mtnV; L-glutamine---4-(methylsulfanyl)-2-oxobutanoate aminotransferase [EC:2.6.1.117]
  K12252 aruH; arginine:pyruvate transaminase [EC:2.6.1.84]
  K14267 dapC; N-succinyldiaminopimelate aminotransferase [EC:2.6.1.17]
  K10206 E2.6.1.83; LL-diaminopimelate aminotransferase [EC:2.6.1.83]
  K00841 patA; aminotransferase [EC:2.6.1.-]
  K10907 K10907; aminotransferase [EC:2.6.1.-]
  K14270 ACS10_12; aminotransferase
  K20772 ACS1_2_6; 1-aminocyclopropane-1-carboxylate synthase 1/2/6 [EC:4.4.1.14]
  K01762 ACS; 1-aminocyclopropane-1-carboxylate synthase [EC:4.4.1.14]
Class II
  K00817 hisC; histidinol-phosphate aminotransferase [EC:2.6.1.9]
  K00639 kbl, GCAT; glycine C-acetyltransferase [EC:2.3.1.29]
  K00643 E2.3.1.37, ALAS; 5-aminolevulinate synthase [EC:2.3.1.37]
  K00652 bioF; 8-amino-7-oxononanoate synthase [EC:2.3.1.47]
  K00654 SPT, spt; serine palmitoyltransferase [EC:2.3.1.50]
  K14155 patB, malY; cysteine-S-conjugate beta-lyase [EC:4.4.1.13]
Class III
  K00827 AGXT2; alanine-glyoxylate transaminase / (R)-3-amino-2-methylpropionate-pyruvate transaminase [EC:2.6.1.44 2.6.1.40]
  K00822 E2.6.1.18; beta-alanine--pyruvate transaminase [EC:2.6.1.18]
  K03918 lat; L-lysine 6-transaminase [EC:2.6.1.36]
  K14268 davT, gabT; 5-aminovalerate/4-aminobutyrate aminotransferase [EC:2.6.1.48 2.6.1.19]
  K00819 rocD, OAT; ornithine--oxo-acid transaminase [EC:2.6.1.13]
  K00818 E2.6.1.11, argD; acetylornithine aminotransferase [EC:2.6.1.11]
  K00821 argD; acetylornithine/N-succinyldiaminopimelate aminotransferase [EC:2.6.1.11 2.6.1.17]
  K05830 lysJ, argD; [amino-group carrier protein]-gamma-(L-lysyl/L-ornithyl)-L-glutamate aminotransferase [EC:2.6.1.118 2.6.1.124]
  K00840 astC; succinylornithine aminotransferase [EC:2.6.1.81]
  K13524 ABAT; 4-aminobutyrate aminotransferase / (S)-3-amino-2-methylpropionate transaminase [EC:2.6.1.19 2.6.1.22]
  K07250 gabT; 4-aminobutyrate aminotransferase / (S)-3-amino-2-methylpropionate transaminase / 5-aminovalerate transaminase [EC:2.6.1.19 2.6.1.22 2.6.1.48]
  K00823 puuE; 4-aminobutyrate aminotransferase [EC:2.6.1.19]
  K00836 ectB, dat; diaminobutyrate-2-oxoglutarate transaminase [EC:2.6.1.76]
  K09251 patA; putrescine aminotransferase [EC:2.6.1.82]
  K12256 spuC; putrescine---pyruvate transaminase [EC:2.6.1.113]
  K00833 bioA; adenosylmethionine---8-amino-7-oxononanoate aminotransferase [EC:2.6.1.62]
  K03851 tpa; taurine-pyruvate aminotransferase [EC:2.6.1.77]
  K00596 E4.1.1.64; 2,2-dialkylglycine decarboxylase (pyruvate) [EC:4.1.1.64]
  K01845 hemL; glutamate-1-semialdehyde 2,1-aminomutase [EC:5.4.3.8]
  K15681 mxcL; aminotransferase MxcL
  K13553 btrB; neamine transaminase [EC:2.6.1.93]
Class IV
  K00824 dat; D-alanine transaminase [EC:2.6.1.21]
  K00826 E2.6.1.42, ilvE; branched-chain amino acid aminotransferase [EC:2.6.1.42]
  K03342 pabBC; para-aminobenzoate synthetase / 4-amino-4-deoxychorismate lyase [EC:2.6.1.85 4.1.3.38]
  K21346 BCAT4; methionine transaminase [EC:2.6.1.88]
Class V
  K03430 phnW; 2-aminoethylphosphonate-pyruvate transaminase [EC:2.6.1.37]
  K00830 AGXT; alanine-glyoxylate transaminase / serine-glyoxylate transaminase / serine-pyruvate transaminase [EC:2.6.1.44 2.6.1.45 2.6.1.51]
  K00831 serC, PSAT1; phosphoserine aminotransferase [EC:2.6.1.52]
  K28205 E2.6.1.52; phosphoserine transaminase [EC:2.6.1.52]
  K00839 pucG; (S)-ureidoglycine---glyoxylate transaminase [EC:2.6.1.112]
Others
  K05957 stsC; L-glutamine:scyllo-inosose aminotransferase [EC:2.6.1.50]
  K14271 NAAT; nicotianamine aminotransferase [EC:2.6.1.80]
  K07806 arnB, pmrH; UDP-4-amino-4-deoxy-L-arabinose-oxoglutarate aminotransferase [EC:2.6.1.87]
  K13017 wbpE, wlbC; UDP-2-acetamido-2-deoxy-ribo-hexuluronate aminotransferase [EC:2.6.1.98]
  K11819 SUR1, RTY; S-alkyl-thiohydroximate lyase SUR1 [EC:4.4.1.-]
  K02805 wecE, rffA; dTDP-4-amino-4,6-dideoxygalactose transaminase [EC:2.6.1.59]
  K13010 per, rfbE; perosamine synthetase [EC:2.6.1.102]
  K13547 btrR, neoB, kanB; L-glutamine:2-deoxy-scyllo-inosose/3-amino-2,3-dideoxy-scyllo-inosose aminotransferase [EC:2.6.1.100 2.6.1.101]
  K13331 angB; NDP-deoxyhexose 3-aminotransferase
  K13329 spnR; dTDP-4-dehydro-2,3,6-trideoxy-D-glucose 4-aminotransferase [EC:2.6.1.110]

The hierarchy described above: Amino Acid Related Enzymes
KEGG BRITE hierarchy ko01007
